Caption: Mechanisms of proteostasis dysregulation and pathogenesis in pseudoexfoliation. Normal State: In a healthy cellular environment, the ubiquitin proteasome system (UPS) and autophagy function in a coordinated manner to degrade misfolded or damaged proteins, preventing their accumulation. The equilibrium between protein synthesis and degradation maintains proteostasis, ensuring proper cellular function. Compromised State in PEX Pathogenesis: Under pathological conditions, such as PEX, impairments in protein degradation pathways result in proteostasis dysregulation. Dysfunctional UPS and autophagy lead to the accumulation of extracellular matrix (ECM) proteins and intracellular protein aggregates. This proteotoxic stress contributes to increased oxidative damage, mitochondrial dysfunction, and cellular stress, ultimately driving PEX pathogenesis. Red arrows highlight the points of dysregulation in the degradation pathways, leading to proteostasis imbalance. The tilted scale depicts the imbalance, symbolizing the shift toward protein aggregation and ECM accumulation, hallmarks of PEX pathology
Paper: Unfolded proteins and aggregates: The role of proteostasis in pseudoexfoliation pathology. Bushra Hayat, et al. Mol Vis. 2025;31(NA). PMC13007739, F6
Pathway figure: Proteostasis dysregulation and pathogenesis in pseudoexfoliation
